Protein: ARHGEF2 (Rho/Rac guanine nucleotide exchange factor 2)
Species: Sus scrofa
Database: PhosphoSitePlus regulatory sites
Protein type: GEF; GEF, Rac/Rho; Motility/polarity/chemotaxis
UniProt: B2DCZ9

Modified sites with a known effect (1):
- T653 phosphorylation: PGVELLLtSREPALP | function: activity, induced; molecular association, regulation | protein binding: RHOA (induced) | PMID 19261619
